Operon: fimB
Species: Escherichia coli K-12 MG1655
Database: RegulonDB 14.5
Location: 4540957-4541559, forward strand
Promoter sequences: the transcription start is the capital letter

Genes in order:
1. fimB (b4312): Type 1 fimbriae regulatory protein FimB

Transcription units:
- fimB, from promoter fimBp1 (sigma70), start -148 from fimB, sequence tacatagcatgcaagagcatggcgtttgtatggcaacgttattataattaacagttgctaCtccatttaagttcactcaga; repressed by H-NS, MicA. Strong evidence, PMID 1348054, 8121417, 35316170.
- fimB, from promoter fimBp2, start -290 from fimB, sequence tgaacgaatattaaattttgctgaattttttatgttgattttacttgttacagaacatatCacatgatatatagataagat; activated by BasR-phosphorylated, DksA, ppGpp, DksA-ppGpp, NagC, NanR, IHF; repressed by H-NS, MicA. Strong evidence, PMID 1348054, 8121417, 15534208, 35316170, 18284577, 17238917.
- fimB, from promoter fimBp3. Strong evidence, PMID 1348054, 8121417, 35316170.
